HSPA6: pathway-derived functional interactions
Reactome functional interaction network. Organism: Homo sapiens.

HSPA6 inhibits (-) [inhibition] GPR37, PRKN, SNCA, STUB1.
HSPA6 is acted on by [expression control] HSF1.
HSPA6 is functionally linked, without direction, to [same reaction] SNCB, TOR2A.